Organism: Mus musculus

Ligands in cell-cell communication lists:
Dag1 (Dystroglycan 1): listed by Baccin 2020; most lists have ligand and receptor the other way round; ecm ligand; curators' verdict: correct; PMID 7925941

Receptor: Lamb2
Protein name: Laminin subunit beta-2